Central LepRb expression sites and related neuronal circuits
Structure, production and signaling of leptin. Heike Münzberg, et al. Metabolism. ;64(1):13-23. PMC4267896, F3

Central LepRb expression sites and related neuronal circuits. Leptin acts on diverse central circuits to regulate distinct aspects of energy homeostasis. A–E: Examples of select central circuits that have been studied in more detail for leptin function. Many other LepRb populations (gray areas in top panel) remain to be studied and integrated into a comprehensive picture of energy homeostasis. Specifically higher, cortical brain structures and descending effector pathway have not been well integrated into leptin regulated energy homeostasis. PVN = paraventricular nucleus; ARC = arcuate nucleus; NTS = nucleus of the solitary tract; AgRP = agouti-related-peptide; POMC = proopiomelanocoritin; CeA = amygdala; lPB = lateral parabrachial nucleus; GABA = γ-aminobutyric acid; Glu = glutamate; Nac = nucleus accumbens; LHA = lateral hypothalamic area; VTA = ventral tegmental area; POA = prooptic area; DMH = dorso-medial hypothalamus; RPa = raphe pallidus; SNS = sympathetic nervous system, DMV = dorso-motor complex of vagus; PAG = periaqueductal gray; SCs = sensory cortex; HPC = hippocampus.

Possible Homo sapiens genes, matched automatically to the figure's text: SCX, NTS, ARC, POMC, AGRP
